Participants:
- D-alanine [D-alanine zwitterion]: CHEBI:57416; formula C3H7NO2, charge 0; SMILES C[C@@H]([NH3+])C(=O)[O-]
- NAD(+) [NAD(1−)]: CHEBI:57540; formula C21H26N7O14P2, charge -1; SMILES NC(=O)c1ccc[n+]([C@@H]2O[C@H](COP(=O)([O-])OP(=O)([O-])OC[C@H]3O[C@@H](n4cnc5c(N)ncnc54)[C@H](O)[C@@H]3O)[C@@H](O)[C@H]2O)c1
- H2O [water]: CHEBI:15377; formula H2O, charge 0; SMILES O
- pyruvate: CHEBI:15361; formula C3H3O3, charge -1; SMILES CC(=O)C(=O)[O-]
- NH4(+) [ammonium]: CHEBI:28938; formula H4N, charge 1; SMILES [NH4+]
- NADH [NADH(2−)]: CHEBI:57945; formula C21H27N7O14P2, charge -2; SMILES NC(=O)C1=CN([C@@H]2O[C@H](COP(=O)([O-])OP(=O)([O-])OC[C@H]3O[C@@H](n4cnc5c(N)ncnc54)[C@H](O)[C@@H]3O)[C@@H](O)[C@H]2O)C=CC1
- H(+) [hydron]: CHEBI:15378; formula H, charge 1; SMILES [H+]
Reaction SMILES (left to right): C[C@@H]([NH3+])C(=O)[O-].NC(=O)C1=CC=C[N+]([C@@H]2O[C@H](COP(=O)([O-])OP(=O)([O-])OC[C@H]3O[C@@H](N4C=NC5=C4N=CN=C5N)[C@H](O)[C@@H]3O)[C@@H](O)[C@H]2O)=C1.[H]O[H]>>CC(=O)C(=O)[O-].[H][N+]([H])([H])[H].NC(=O)C1=CN([C@@H]2O[C@H](COP(=O)([O-])OP(=O)([O-])OC[C@H]3O[C@@H](N4C=NC5=C4N=CN=C5N)[C@H](O)[C@@H]3O)[C@@H](O)[C@H]2O)C=CC1.[H+]
Status: approved, chemically balanced.

Enzymes curated in Swiss-Prot (1 proteins, 1 organisms):
- Streptomyces virginiae (Streptomyces cinnamonensis): ADK75_29445, Amine dehydrogenase (A0A0L8M630; experimental)

These participants make up RHEA:76815: D-alanine + NAD(+) + H2O = pyruvate + NH4(+) + NADH + H(+)
Comment: Published in: Itoh, N., Yachi, C. and Kudome, T. Determining a novel NAD+-dependent amine dehydrogenase with a broad substrate range from Streptomyces virginiae IFO 12827: purification and characterization. Journal of Molecular Catalysis B: Enzymatic 10 (2000) 281–290. DOI:10.1016/S1381-1177(00)00111-9
